Adenine-based purines are ubiquitous compounds present at intra- and intracellular levels in normal (i.e., astrocytes) and tumoral (i.e., GSCs) cells
Role of Purinome, A Complex Signaling System, In Glioblastoma Aggressiveness. Patricia Giuliani, et al. Front Pharmacol. 2021;12:632622. PMC7892952, FIGURE 1

Adenine-based purines are ubiquitous compounds present at intra- and intracellular levels in normal (i.e., astrocytes) and tumoral (i.e., GSCs) cells. Left panel: ATP is released by virtually all cell types, and is usually metabolized by ecto-enzymes into adenosine (ADO) that is regained by cells through selective transporters (carriers). Right panel: In tumors, including GBM, extracellular purine amount is increased in pericellular tumor fluid by cell membrane leakage and also by low metabolism of ATP by ecto-nucleotidases coupled to increased activity of the ectoenzyme (CD73) converting AMP into ADO. The interaction of extracellular ATP or ADO with specific receptors, the expression of which has been found increased in GSCs such as ADO/A3 and/or ATP/P2X7 receptors, activates processes contributing to transform tumor cells in phenotypes more aggressive and resistant to chemotherapy. Additionally, GBMs frequently show homozygous deletion of methylthioadenosine phosphorylase (MTAP), an enzyme working in the purine/methionine salvage pathway to convert methylthioadenosine (MTA) formed during polyamine biosynthesis into adenine and methionine. MTAP loss favors GSC formation with increased aggressiveness () and is associated with poor clinical outcome of GBM patients (). In both panels, changes in the receptors expression or purine levels are highlighted by increasing or decreasing the character size and/or by using bold characters. AK, adenosine kinase; NTs, nucleotidases; SAH, S-adenosyl hydroxylase, converting MTA into adenosine.

Candidate Homo sapiens genes, from OCR of the figure and alias matching: ADO, AAA3, NTS
